Reaction: diphosphate + Hydrogenobyrinate diamide + H(+) + 2 ADP + 2 L-glutamate = Hydrogenobyrinate + 2 L-glutamine + 2 ATP + H2O
Mass and charge balanced.
Compounds:
- diphosphate (MNXM11; chebi:33019), HO7P2, charge -3, SMILES [H]OP(=O)([O-])OP(=O)([O-])[O-]
- Hydrogenobyrinate diamide (MNXM1370921; seedM:cpd03913), C45H58N6O12, charge -4, SMILES CC1=C2[NH+]=C(C=C3N/C(=C(/C)C4=N[C@@](C)([C@@H]5N=C1[C@](C)(CCC(=O)[O-])[C@H]5CC(=O)[O-])[C@@](C)(CC(N)=O)[C@@H]4CCC(=O)[O-])[C@@](C)(CC(N)=O)[C@@H]3CCC(=O)[O-])C(C)(C)[C@@H]2CCC(=O)[O-]
- H(+) (MNXM1; mnx:PROTON), H, charge 1, SMILES [H+]
- ADP (MNXM40333; chebi:456216), C10H12N5O10P2, charge -3, SMILES NC1=NC=NC2=C1N=CN2[C@@H]1O[C@H](COP(=O)([O-])OP(=O)([O-])[O-])[C@@H](O)[C@H]1O
- L-glutamate (MNXM741173; chebi:29985), C5H8NO4, charge -1, SMILES [NH3+][C@@H](CCC(=O)[O-])C(=O)[O-]
- Hydrogenobyrinate (MNXM1371093; seedM:cpd03832), C45H54N4O14, charge -6, SMILES CC1=C2[NH+]=C(C=C3N/C(=C(/C)C4=N[C@@](C)([C@@H]5N=C1[C@](C)(CCC(=O)[O-])[C@H]5CC(=O)[O-])[C@@](C)(CC(=O)[O-])[C@@H]4CCC(=O)[O-])[C@@](C)(CC(=O)[O-])[C@@H]3CCC(=O)[O-])C(C)(C)[C@@H]2CCC(=O)[O-]
- L-glutamine (MNXM37; chebi:58359), C5H10N2O3, charge 0, SMILES NC(=O)CC[C@H]([NH3+])C(=O)[O-]
- ATP (MNXM3; chebi:30616), C10H12N5O13P3, charge -4, SMILES NC1=NC=NC2=C1N=CN2[C@@H]1O[C@H](COP(=O)([O-])OP(=O)([O-])OP(=O)([O-])[O-])[C@@H](O)[C@H]1O
- H2O (WATER; mnx:WATER), H2O, charge 0, SMILES [H]O[H]

The same reaction in each source database:
- ModelSEED: H2O + 2 ATP + 2 L-Glutamine + Hydrogenobyrinate = 2 ADP + PPi + 2 L-Glutamate + H+ + Hydrogenobyrinate diamide

Names: HGBAMS

Source identifiers: ModelSEED rxn11544
MetaNetX MNXR146214
